Causal activity model. Organism: Danio rerio.

1. activity of nucleolin [mutant phenotype: PMID 35762670]
   is causally upstream of or within regulation of fibroblast growth factor receptor signaling pathway [mutant phenotype: PMID 35762670]

2. activity of nucleolin [mutant phenotype: PMID 35762670]
   is causally upstream of or within regulation of cartilage development [mutant phenotype: PMID 35762670]

3. activity of nucleolin [mutant phenotype: PMID 35762670]
   is causally upstream of or within ossification [mutant phenotype: PMID 35762670]

Gene products: nucleolin

Model: Regulation of cartilage development enabled by ncl Drer